Left side:
- N(6),N(6)-dimethyl-L-lysyl(4)-[histone H3]: GENERIC:15540; reactive part N(6),N(6)-dimethyl-L-lysine residue (CHEBI:61976, position 4)
- A [hydrogen acceptor]: CHEBI:13193; formula R, charge 0; SMILES *
- H2O [water]: CHEBI:15377; formula H2O, charge 0; SMILES O
Right side:
- N(6)-methyl-L-lysyl(4)-[histone H3]: GENERIC:15543; reactive part N(6)-methyl-L-lysine residue (CHEBI:61929, position 4)
- formaldehyde: CHEBI:16842; formula CH2O, charge 0; SMILES C=O
- AH2 [hydrogen donor]: CHEBI:17499; formula H2R, charge 0; SMILES [H]*[H]
Reaction SMILES (left to right): *N[C@@H](CCCC[NH+](C)C)C(*)=O.*.[H]O[H]>>*N[C@@H](CCCC[NH2+]C)C(*)=O.[H]C([H])=O.[H]*[H]
Status: approved, chemically balanced.

Enzymes curated in Swiss-Prot (3 proteins, 3 organisms):
- Homo sapiens (Human): KDM1A, Lysine-specific histone demethylase 1A (O60341; physiological direction left-to-right; experimental; PMID:15620353, PMID:15811342, PMID:26214369, PMID:27292636)
- Mus musculus (Mouse): Kdm1a, Lysine-specific histone demethylase 1A (Q6ZQ88; physiological direction left-to-right; by similarity)
- Rattus norvegicus (Rat): Kdm1a, Lysine-specific histone demethylase 1A (A0A8I6G2K8; physiological direction left-to-right; by similarity)

Literature: PMID:15811342, PMID:19624733

These participants make up RHEA:60248: N(6),N(6)-dimethyl-L-lysyl(4)-[histone H3] + A + H2O = N(6)-methyl-L-lysyl(4)-[histone H3] + formaldehyde + AH2
Cross-references: MetaCyc RXN66-607
Comment: RHEA:60248 part of RHEA:60244
Specific form of: N(6),N(6)-dimethyl-L-lysyl-[protein] + A + H2O = N(6)-methyl-L-lysyl-[protein] + formaldehyde + AH2 (RHEA:33451)
